Receptor: Sema4b
Organism: Mus musculus
Protein name: Semaphorin-4B

Ligands in cell-cell communication lists:
Dcbld2 (Discoidin, CUB and LCCL domain-containing protein 2): listed by Baccin 2020, OmniPath ligrecextra; most lists have ligand and receptor the other way round; membrane ligand; curators' verdict: irrelevant